Enzyme: senecionine N-oxygenase
EC 1.14.13.101
Class: Oxidoreductases > Acting on paired donors, with incorporation or reduction of molecular oxygen > With NADH or NADPH as one donor, and incorporation of one atom of oxygen into the other donor
Systematic name: senecionine,NADPH:oxygen oxidoreductase (N-oxide-forming)
Also called: senecionine monooxygenase (N-oxide-forming); SNO

[Reaction]
senecionine + NADPH + H+ + O2 = senecionine N-oxide + NADP+ + H2O

[Reactions in KEGG]
Senecionine + NADPH + H+ + Oxygen <=> Senecionine N-oxide + NADP+ + H2O (R07373)

[Substrates]
senecionine; NADPH; H+; O2

[Products]
senecionine N-oxide; NADP+; H2O

[Pathways]
Tropane, piperidine and pyridine alkaloid biosynthesis (map00960)
Biosynthesis of secondary metabolites (map01110)

[Comment]
A flavoprotein. NADH cannot replace NADPH. While pyrrolizidine alkaloids of the senecionine and monocrotaline types are generally good substrates (e.g. senecionine, retrorsine and monocrotaline), the enzyme does not use ester alkaloids lacking an hydroxy group at C-7 (e.g. supinine and phalaenopsine), 1,2-dihydro-alkaloids (e.g. sarracine) or unesterified necine bases (e.g. senkirkine) as substrates [1]. Senecionine N-oxide is used by insects as a chemical defense: senecionine N-oxide is non-toxic, but it is bioactivated to a toxic form by the action of cytochrome P-450 oxidase when absorbed by insectivores.

[Orthologs]
senecionine N-oxygenase (SNO, K13608)

[History]
EC 1.14.13.101 created 2006

[References]
Lindigkeit R et al. The two facies of pyrrolizidine alkaloids: the role of the tertiary amine and its N-oxide in chemical defense of insects with acquired plant alkaloids. Eur J Biochem 245:626-36 (1997) PMID:9182998
Naumann C et al. Evolutionary recruitment of a flavin-dependent monooxygenase for the detoxification of host plant-acquired pyrrolizidine alkaloids in the alkaloid-defended arctiid moth Tyria jacobaeae. Proc Natl Acad Sci U S A 99:6085-90 (2002) PMID:11972041
